(Gal)1 (GalNAc)1 (GlcNAc)2
KEGG glycan G01373

## Properties
- Mass: 789.7
- Composition: (Gal)1 (GalNAc)1 (GlcNAc)2

## Cross-references
- CCSD
- :
- 597
- 598
- 614
- 3957
- 5565
- 5566
- 11974
- 20480
- 24038
- 24602
- 25077
- 43963
- GlyTouCan:
- G25421NH
- JCGGDB:
- JCGG-STR008695
